MNXR169988: reaction in the MetaNetX namespace

Reaction: H(+) + 5alpha-dihydrotestosterone sulfate + NADPH = NADP(+) + (3beta,5alpha,17beta)-3-hydroxyandrostan-17-yl sulfate
Mass and charge balanced.
Compounds:
- H(+) (MNXM1; mnx:PROTON), H, charge 1, SMILES [H+]
- 5alpha-dihydrotestosterone sulfate (MNXM726151; chebi:136982), C19H29O5S, charge -1, SMILES C[C@]12CCC(=O)C[C@@H]1CC[C@@H]1[C@@H]2CC[C@]2(C)[C@@H](OS(=O)(=O)[O-])CC[C@@H]12
- NADPH (MNXM738702; chebi:57783), C21H26N7O17P3, charge -4, SMILES NC(=O)C1=CN([C@@H]2O[C@H](COP(=O)([O-])OP(=O)([O-])OC[C@H]3O[C@@H](N4C=NC5=C4N=CN=C5N)[C@H](OP(=O)([O-])[O-])[C@@H]3O)[C@@H](O)[C@H]2O)C=CC1
- NADP(+) (MNXM5; chebi:58349), C21H25N7O17P3, charge -3, SMILES NC(=O)C1=CC=C[N+]([C@@H]2O[C@H](COP(=O)([O-])OP(=O)([O-])OC[C@H]3O[C@@H](N4C=NC5=C4N=CN=C5N)[C@H](OP(=O)([O-])[O-])[C@@H]3O)[C@@H](O)[C@H]2O)=C1
- (3beta,5alpha,17beta)-3-hydroxyandrostan-17-yl sulfate (MNXM745131; chebi:136983), C19H31O5S, charge -1, SMILES C[C@]12CC[C@H](O)C[C@@H]1CC[C@@H]1[C@@H]2CC[C@]2(C)[C@@H](OS(=O)(=O)[O-])CC[C@@H]12

The same reaction in each source database:
- Rhea 53120: (3beta,5alpha,17beta)-3-hydroxyandrostan-17-yl sulfate + NADP(+) = 5alpha-dihydrotestosterone sulfate + NADPH + H(+)
